RHEA:15273: dihydroxyphenylalanine transaminase

Enzyme classification: EC 2.6.1.49, dihydroxyphenylalanine transaminase
Equation: L-dopa + 2-oxoglutarate = 3-(3,4-dihydroxyphenyl)pyruvate + L-glutamate
Left side:
- L-dopa [L-dopa zwitterion]: CHEBI:57504; formula C9H11NO4, charge 0; SMILES [NH3+][C@@H](Cc1ccc(O)c(O)c1)C(=O)[O-]
- 2-oxoglutarate [2-oxoglutarate(2−)]: CHEBI:16810; formula C5H4O5, charge -2; SMILES O=C([O-])CCC(=O)C(=O)[O-]
Right side:
- 3-(3,4-dihydroxyphenyl)pyruvate [3,4-dihydroxyphenylpyruvate]: CHEBI:29055; formula C9H7O5, charge -1; SMILES O=C([O-])C(=O)Cc1ccc(O)c(O)c1
- L-glutamate [L-glutamate(1−)]: CHEBI:29985; formula C5H8NO4, charge -1; SMILES [NH3+][C@@H](CCC(=O)[O-])C(=O)[O-]
Reaction SMILES (left to right): [NH3+][C@@H](CC1=CC=C(O)C(O)=C1)C(=O)[O-].O=C([O-])CCC(=O)C(=O)[O-]>>O=C([O-])C(=O)CC1=CC(O)=C(O)C=C1.[NH3+][C@@H](CCC(=O)[O-])C(=O)[O-]
Status: approved, chemically balanced.
Gene Ontology function: GO:0047309 dihydroxyphenylalanine:2-oxoglutarate transaminase activity
Cross-references: MetaCyc 2.6.1.49-RXN; KEGG R02077

Literature: PMID:17616348, PMID:5829872
